Reaction class: C5a-C7a:S2a+*-*+O7a:C1b+O5a-C1b+O6a
KEGG reaction class RC02816 (atom-type changes at the reaction centre, the different atoms and the matched atoms)

## Substrate-product pairs
- alpha-Aminoadipoyl-S-acyl enzyme / L-2-Aminoadipate adenylate
- Biotinyl-CoA / Biotinyl-5'-AMP
- Propanoyl-CoA / Propanoyl phosphate
- Propanoyl-CoA / Propionyladenylate
- Butanoyl-CoA / Butanoylphosphate
- Palmitoyl-CoA / L-Palmitoylcarnitine

## Reactions
- L-2-Aminoadipate adenylate + Holo-Lys2 <=> alpha-Aminoadipoyl-S-acyl enzyme + AMP (R04863)
- Biotinyl-5'-AMP + CoA <=> AMP + Biotinyl-CoA (R03762)
- Propanoyl-CoA + Orthophosphate <=> Propanoyl phosphate + CoA (R00921)
- Propionyladenylate + CoA <=> AMP + Propanoyl-CoA (R00926)
- Butanoyl-CoA + Orthophosphate <=> CoA + Butanoylphosphate (R01174)
- Palmitoyl-CoA + L-Carnitine <=> CoA + L-Palmitoylcarnitine (R01923)

## Pathways
- Fatty acid degradation (rn00071)
- Lysine biosynthesis (rn00300)
- Propanoate metabolism (rn00640)
- Butanoate metabolism (rn00650)
- Biotin metabolism (rn00780)
- Metabolic pathways (rn01100)
- Biosynthesis of secondary metabolites (rn01110)
- Fatty acid metabolism (rn01212)

## Orthologs
- L-2-aminoadipate reductase [EC:1.2.1.95] (K00143)
- phosphate acetyltransferase [EC:2.3.1.8] (K00625)
- phosphate butyryltransferase [EC:2.3.1.19] (K00634)
- acetyl-CoA synthetase [EC:6.2.1.1] (K01895)
- propionyl-CoA synthetase [EC:6.2.1.17] (K01908)
- carnitine O-palmitoyltransferase 1, liver isoform [EC:2.3.1.21] (K08765)
- carnitine O-palmitoyltransferase 2 [EC:2.3.1.21] (K08766)
- phosphate acetyltransferase [EC:2.3.1.8] (K13788)
- phosphate propanoyltransferase [EC:2.3.1.222] (K13923)
- putative phosphotransacetylase [EC:2.3.1.8] (K15024)
- carnitine O-palmitoyltransferase 1, muscle isoform [EC:2.3.1.21] (K19523)
- carnitine O-palmitoyltransferase 1, brain isoform [EC:2.3.1.21] (K19524)
